One subsystem of Kulyashov2020 - Genome-Scale Metabolic Model for Geobacillus icigianus (BioModels BIOMD0000001091), a genome-scale metabolic model of Geobacillus icigianus: 33 reactions and 72 genes.
The model assigns no subsystems; reactions are grouped by the KEGG pathway of their KEGG reaction, so a group may be only a fragment of its pathway.

- ATP + Glycerate <-> 3-Phosphoglycerate + ADP + H+ in the cytosol. ATP:(R)-glycerate 3-phosphotransferase (EC 2.7.1.31), encoded by (KFX36615.1 and EP10_01075) or KFX33419.1. Rhea 23519, 23517; KEGG R01514; MetaNetX MNXR141891, MNXR100328.
- 2 Acetyl-CoA <-> Acetoacetyl-CoA + CoA in the cytosol. Acetyl-CoA:acetyl-CoA C-acetyltransferase (EC 2.3.1.9), encoded by EP10_13755 or (EP10_03775 and EP10_12565 and EP10_18145 and EP10_17490) or (KFX35511.1 and EP10_17490 and KFX31217.1 and EP10_18145 and EP10_12565 and KFX31820.1 and EP10_03775 and KFX31002.1). Rhea 21039; KEGG R00238; MetaNetX MNXR95194.
- Glycerate + NAD <-> Tartronate semialdehyde + H+ + NADH in the cytosol. (R)-Glycerate:NAD+ oxidoreductase (EC 1.1.1.60), encoded by (EP10_00500 and EP10_14115) or (EP10_00500 and EP10_14115). Rhea 18848; KEGG R01745; MetaNetX MNXR141901, MNXR100682.
- Hydroxypyruvate <-> Tartronate semialdehyde in the cytosol. hydroxypyruvate aldose-ketose-isomerase (EC 5.3.1.22), encoded by EP10_00495 and KFX36747.1. Rhea 11955; KEGG R01394; MetaNetX MNXR100692.
- Glycerate + NADP <-> Tartronate semialdehyde + H+ + NADPH in the cytosol. (R)-Glycerate:NADP+ oxidoreductase (EC 1.1.1.60), encoded by (EP10_00500 and EP10_14115) or (EP10_00500 and EP10_14115). Rhea 18844; KEGG R01747; MetaNetX MNXR141902, MNXR107151.
- Isocitrate <-> Glyoxalate + Succinate in the cytosol. isocitrate glyoxylate-lyase (succinate-forming) (EC 4.1.3.1), encoded by EP10_07725 and KFX33982.1. Rhea 13248; KEGG R00479; MetaNetX MNXR100789.
- Glycolate + NADP <-> Glyoxalate + H+ + NADPH in the cytosol. glycolate:NADP+ oxidoreductase (EC 1.1.1.26, 1.1.1.79), encoded by EP10_04685. Rhea 10995; KEGG R00465; MetaNetX MNXR100332.
- Glycolate + NAD <-> Glyoxalate + H+ + NADH in the cytosol. Glycolate:NAD+ oxidoreductase (EC 1.1.99.14, 1.1.1.29, 1.1.1.26), encoded by EP10_04685 or EP10_04685. Rhea 18232; KEGG R00717; MetaNetX MNXR100331.
- CoA + Glyoxalate + NADP <-> NADPH + Oxalyl-CoA in the cytosol. Glyoxylate:NADP+ oxidoreductase (CoA-oxalylating) (EC 1.2.1.17), encoded by KFX35016.1. Rhea 21027; KEGG R00468; MetaNetX MNXR106544.
- ATP + CoA + Oxalate <-> AMP + Oxalyl-CoA + PPi in the cytosol. Oxalate:CoA ligase (AMP-forming) (EC 6.2.1.8), encoded by EP10_12045. Rhea 18294, 18296; KEGG R01558; MetaNetX MNXR102232.
- CO2 + 2-Hydroxy-3-oxoadipate <-> 2-Oxoglutarate + Glyoxalate + H+ in the cytosol. 2-oxoglutarate:glyoxylate succinaldehydetransferase (decarboxylating) (EC 2.2.1.5), encoded by EP10_02570. Rhea 14344; KEGG R00474; MetaNetX MNXR106547.
- Acetyl-CoA + Glyoxalate + H2O -> CoA + H+ + L-Malate in the cytosol. acetyl-CoA:glyoxylate C-acetyltransferase (thioester-hydrolysing, carboxymethyl-forming) (EC 4.1.3.2, 2.3.3.9), encoded by KFX36752.1 or EP10_00520. Rhea 18182, 18184; KEGG R00472; MetaNetX MNXR101347.
- L-Malate + NAD <-> H+ + NADH + Oxaloacetate in the cytosol. (S)-malate:NAD+ oxidoreductase (EC 1.1.1.37, 1.1.1.299), encoded by (KFX36753.1 and KFX34219.1 and KFX31345.1 and EP10_07275) or (KFX36753.1 and KFX34219.1 and KFX31345.1 and EP10_07275). Rhea 21435; KEGG R00342; MetaNetX MNXR101439.
- Acetyl-CoA + H2O + Oxaloacetate -> Citrate + CoA + H+ in the cytosol. acetyl-CoA:oxaloacetate C-acetyltransferase (thioester-hydrolysing) (EC 2.3.3.1, 2.3.3.3, 2.3.3.16, 4.1.3.7), encoded by EP10_07285 or (KFX33300.1 and EP10_09585). Rhea 16846, 16848; KEGG R00351; MetaNetX MNXR96920.
- Citrate <-> cis-Aconitate + H2O in the cytosol. citrate hydro-lyase (cis-aconitate-forming) (EC 4.2.1.3, 4.2.1.4), encoded by KFX31511.1 and EP10_15190. Rhea 10231; KEGG R01325; MetaNetX MNXR95386.
- Isocitrate <-> cis-Aconitate + H2O in the cytosol. isocitrate hydro-lyase (cis-aconitate-forming) (EC 4.2.1.3), encoded by KFX31511.1 and EP10_15190. Rhea 22147; KEGG R01900; MetaNetX MNXR95387.
- L-erythro-3-Methylmalyl-CoA <-> H2O + Mesaconyl-CoA in the cytosol. rxn03440 (EC 4.2.1.148), encoded by EP10_18135 and KFX34218.1 and KFX33335.1 and EP10_06060 and EP10_09775 and KFX31668.1 and EP10_12550 and KFX33662.1 and KFX34694.1 and KFX32533.1 and EP10_14565 and KFX31000.1 and EP10_12545 and KFX32534.1. KEGG R05076; MetaNetX MNXR109302.
- Glycerate + NADP <-> H+ + Hydroxypyruvate + NADPH in the cytosol. D-Glycerate:NADP+ 2-oxidoreductase (EC 1.1.1.79, 1.1.1.81), encoded by EP10_04685 or EP10_04685. Rhea 18659, 18660; KEGG R01392; MetaNetX MNXR141873, MNXR100336.
- Glycerate + NAD <-> H+ + Hydroxypyruvate + NADH in the cytosol. D-Glycerate:NAD+ 2-oxidoreductase (EC 1.1.1.26, 1.1.1.81, 1.1.1.29), encoded by EP10_04685 or EP10_04685 or EP10_04685. Rhea 17907; KEGG R01388; MetaNetX MNXR141813, MNXR100325.
- ATP + L-Glutamate + NH3 -> ADP + L-Glutamine + H+ + Phosphate in the cytosol. L-Glutamate:ammonia ligase (ADP-forming) (EC 6.3.1.2), encoded by (KFX31223.1 and KFX31412.1) or (EP10_15795 and EP10_17525). Rhea 16172; KEGG R00253; MetaNetX MNXR100024.
- N-Formyl-L-aspartate + H2O <-> L-Aspartate + Formate in the cytosol. N-Formyl-L-aspartate amidohydrolase (EC 3.5.1.15, 3.5.1.8), encoded by EP10_11070. Rhea 22043; KEGG R00526; MetaNetX MNXR106562.
- N-Formylkynurenine + H2O <-> L-Kynurenine + Formate + H+ in the cytosol. N-Formyl-L-kynurenine amidohydrolase (EC 3.5.1.9), encoded by EP10_13580 or KFX31995.1. Rhea 13012; KEGG R01959; MetaNetX MNXR140022, MNXR99596.
- Formate + NAD -> CO2 + NADH in the cytosol. Formate:NAD+ oxidoreductase (EC 1.2.1.2, 1.17.1.9), encoded by EP10_05190 or EP10_05200. Rhea 15988; KEGG R00519; MetaNetX MNXR99475.
- 2 H2O2 -> 2 H2O + O2 in the cytosol. hydrogen-peroxide:hydrogen-peroxide oxidoreductase (EC 1.11.1.6, 1.11.1.21), encoded by EP10_13695 or EP10_13695. Rhea 20310, 20312; KEGG R00009; MetaNetX MNXR96455.
- NAD + Tartrate <-> H+ + NADH + Oxaloglycolate in the cytosol. R06180 (EC 1.1.1.93), encoded by EP10_09200 or EP10_09200. Rhea 15212; KEGG R06180; MetaNetX MNXR104720.
- NAD + meso-Tartrate <-> H+ + NADH + Oxaloglycolate in the cytosol. meso-tartaric acid:NAD+ oxidoreductase (EC 1.1.1.93), encoded by EP10_09200 or EP10_09200. Rhea 16460; KEGG R02545; MetaNetX MNXR104721.
- L-methylmalonyl-CoA <-> D-methylmalonyl-CoA in the cytosol. Methylmalonyl-CoA epimerase (EC 5.1.99.1), encoded by EP10_18550. KEGG R02765; MetaNetX MNXR101657.
- L-methylmalonyl-CoA <-> Succinyl-CoA in the cytosol. (R)-Methylmalonyl-CoA CoA-carbonylmutase (EC 5.4.99.2), encoded by KFX30979.1 and EP10_13785 and KFX31826.1 and KFX30978.1. Rhea 22891; KEGG R00833; MetaNetX MNXR101661.
- 10-Formyltetrahydrofolate + H2O -> Formate + H+ + Tetrahydrofolate in the cytosol. 10-Formyltetrahydrofolate amidohydrolase (EC 3.5.1.10), encoded by KFX33940.1 and EP10_08000. Rhea 19836, 19834; KEGG R00944; MetaNetX MNXR139017.
- Glycine + H2O + 5-10-Methylenetetrahydrofolate <-> L-Serine + Tetrahydrofolate in the cytosol. 5,10-Methylenetetrahydrofolate:glycine hydroxymethyltransferase (EC 2.1.2.1), encoded by EP10_10230 and KFX33093.1. Rhea 15484; KEGG R00945; MetaNetX MNXR139018, MNXR141852.
- Glycine + NAD + Tetrahydrofolate <-> CO2 + 5-10-Methylenetetrahydrofolate + NADH + NH3 in the cytosol. glycine synthase (EC 2.1.2.10, 1.4.4.2, 1.8.1.4), encoded by EP10_03085 and KFX35717.1. KEGG R01221; MetaNetX MNXR141866, MNXR139026.
- Glycolaldehyde + H2O + NAD -> Glycolate + 2 H+ + NADH in the cytosol. glycolaldehyde:NAD+ oxidoreductase (EC 1.2.1.21), no gene assigned. Rhea 20004, 20002; KEGG R01333; MetaNetX MNXR100060.
- Glycolate + O2 -> Glyoxalate + H2O2 in the cytosol. Glycolate:oxygen 2-oxidoreductase (EC 1.1.3.15), encoded by (KFX36750.1 and KFX32784.1) or EP10_00515. Rhea 25314, 25312; KEGG R00475; MetaNetX MNXR100338.

Subsystem: Glyoxylate and dicarboxylate metabolism